MIR548XHG (Homo sapiens): relations recorded in Comparative Toxicogenomics Database

MIR548XHG is affected by aflatoxin B1 [PMID 30157460].